Solute carrier family 5 (Choline transporter), member 7 (gene SLC5A7, UniProt Q2KI26, BMDBP02086)

Organism: Bos taurus
Type: enzyme
General function: Amino acid transport and metabolism

Associated metabolites:
Choline; Sodium